Organism: Homo sapiens
Category: Metabolite Pathway / Disease

Description:
Ocular non-nephropathic cystinosis, also known as adult-onset cystinosis, is a rare inborn error of metabolism (IEM) and autosomal recessive disorder of the cysteine metabolism pathway. It is caused by a defect in the CTNS gene, which encodes the protein cystinosin, which acts as a cystine/H+ symporter that transports L-cysteine out of the lysosome. Ocular non-nephropathic cystinosis is characterized by a buildup of cysteine in cells, in the case of this form in the cornea. Symptoms include photophobia and damage to the cornea due to crystals forming from the excess cysteine. However, unlike other forms of cystinosis, no or minimal kidney damage occurs. Treatment with cysteamine, a drug that can convert cysteine into a form that can be secreted by the lysosome, can be effective in all of the forms of cystinosis. It is estimated that ocular non-nephropathic cystinosis affects less than 1 in 100,000 to 200,000 individuals, which is the rate of the more severe nephropathic cystinosis.

Proteins:
Aspartate aminotransferase, cytoplasmic (GOT1, P17174); 3-mercaptopyruvate sulfurtransferase (MPST, P25325); L-lactate dehydrogenase A chain (LDHA, P00338); Cystinosin (CTNS, O60931); Glutamate--cysteine ligase regulatory subunit (GCLM, P48507); Glutamate--cysteine ligase catalytic subunit (GCLC, P48506); Cysteine--tRNA ligase, cytoplasmic (CARS1, P49589); Cystathionine gamma-lyase (CTH, P32929); Cysteine dioxygenase type 1 (CDO1, Q16878)

Metabolites:
3-Mercaptolactic acid; 3-Mercaptopyruvic acid; 3-Sulfinoalanine; 3-Sulfinylpyruvic acid; Adenosine diphosphate; Adenosine monophosphate; Adenosine triphosphate; Ammonia; Cyanide; Hydrogen sulfide; L-Cysteine; L-Glutamic acid; NAD; NADH; Oxoglutaric acid; Oxygen; Phosphoric acid; Pyrophosphate; Pyruvic acid; Sulfite; Thiocyanate; Water; γ-Glutamylcysteine

Reactions:
1. Transport: L-Cysteine [Lysosome] => L-Cysteine [Cytosol]; transporter: Cystinosin (CTNS)
2. Water + L-Cysteine => Pyruvic acid + Ammonia + Hydrogen sulfide; catalysed by Cystathionine gamma-lyase (CTH); EC 4.4.1.1; in Cytoplasm
3. Oxygen + L-Cysteine => 3-Sulfinoalanine; catalysed by Cysteine dioxygenase type 1 (CDO1); EC 1.13.11.20; in Cytoplasm
4. Oxoglutaric acid + 3-Sulfinoalanine => 3-Sulfinylpyruvic acid + L-Glutamic acid; catalysed by Aspartate aminotransferase, cytoplasmic (GOT1); in Cytoplasm
5. L-Cysteine + Adenosine triphosphate + L-Glutamic acid => γ-Glutamylcysteine + Adenosine diphosphate + Phosphoric acid; catalysed by Glutamate--cysteine ligase (GCLM, GCLC); EC 6.3.2.2; in Cytoplasm
6. 3-Sulfinylpyruvic acid + Water => Pyruvic acid + Sulfite; spontaneous; in Cytoplasm
7. L-Cysteine + Adenosine triphosphate + tRNA(Cys) => Adenosine monophosphate + L-Cysteinyl-tRNA(Cys) + Pyrophosphate; catalysed by Cysteine--tRNA ligase, cytoplasmic (CARS1); EC 6.1.1.16; in Cytoplasm
8. L-Cysteine + Oxoglutaric acid <=> 3-Mercaptopyruvic acid + L-Glutamic acid; catalysed by Aspartate aminotransferase, cytoplasmic (GOT1); in Cytoplasm
9. 3-Mercaptopyruvic acid + Cyanide => Pyruvic acid + Thiocyanate; catalysed by 3-mercaptopyruvate sulfurtransferase (MPST); EC 2.8.1.2; in Cytoplasm
10. 3-Mercaptolactic acid + NAD => 3-Mercaptopyruvic acid + NADH; catalysed by L-lactate dehydrogenase A chain (LDHA); EC 1.1.1.27; in Cytoplasm

Linked pathways:
Methionine Metabolism (SMP0000033) via L-Cysteine; Sulfate/Sulfite Metabolism (SMP0000041) via 3-Sulfinoalanine; Pyruvate Metabolism (SMP0000060) via Pyruvic acid; Glycine and Serine Metabolism (SMP0000004) via L-Cysteine; Taurine and Hypotaurine Metabolism (SMP0000021) via 3-Sulfinoalanine; Pantothenate and CoA Biosynthesis (SMP0000027) via L-Cysteine; Glutamate Metabolism (SMP0000072) via L-Glutamic acid, γ-Glutamylcysteine

References:
PMID 10625078, PMID 12370309, PMID 16702335, PMID 29530337, PMID 1350904, PMID 14574404, PMID 15489334, PMID 7826375

Pathway: Cystinosis, Ocular Nonnephropathic (SMP0000722, PW000699)